# L-glutamine:2-deoxy-scyllo-inosose aminotransferase
KEGG reaction R08890

## Equation
2-Deoxy-scyllo-inosose + L-Glutamine <=> 2-Deoxy-scyllo-inosamine + 2-Oxoglutaramate

## Compounds
- L-Glutamine (C00064, C5H10N2O3)
- 2-Oxoglutaramate (C00940, C5H7NO4)
- 2-Deoxy-scyllo-inosose (C17209, C6H10O5)
- 2-Deoxy-scyllo-inosamine (C17580, C6H13NO4)

## Substrate-product pairs
- L-Glutamine / 2-Oxoglutaramate (RC00006)
- 2-Deoxy-scyllo-inosose / 2-Deoxy-scyllo-inosamine (RC01514)

## Pathways
- Neomycin, kanamycin and gentamicin biosynthesis (map00524)
- Biosynthesis of secondary metabolites (map01110)

## Enzymes
- L-glutamine:2-deoxy-scyllo-inosose aminotransferase (EC 2.6.1.100)

## Orthologs
- L-glutamine:2-deoxy-scyllo-inosose/3-amino-2,3-dideoxy-scyllo-inosose aminotransferase (btrR, neoB, K13547)

## Cross-references
- RHEA: 34150
